Obese adipose tissue (AT) microenvironment interacts with tumor cells during cancer progression
Obesity–cancer axis crosstalk: Molecular insights and therapeutic approaches. Ahmed Rakib, et al. Acta Pharm Sin B. 2025 Jun;15(6). PMC12254798, F1

The obese adipose tissue (AT) microenvironment interacts with tumor cells during cancer progression. During obesity, immune cells including M1 macrophages, neutrophils, dendritic cells, and T cells infiltrate the obese AT, leading to chronic low-grade inflammation. Obese AT and cancer cells communicate via the cytokine-chemokine network, angiogenic factors, and adipokines to create a pro-inflammatory, tumor-promoting microenvironment to support cancer growth. The key adipokine leptin activates the STAT3 signaling pathway. Obese AT triggers inflammatory signaling pathways such as NF-κB, leading to increased production of IL-6, and further activation of STAT3 signaling. STAT3 also triggers the Pim signaling pathways that promote cancer cell survival and proliferation. IL-6/STAT3 signaling also promotes angiogenesis by inducing expression of VEGF, which drives cellular proliferation and migration to support tumor growth and metastasis. TNF-α produced by M1 macrophages induces production of matrix metalloproteinases (MMPs), which further associate with cancer cell metastasis. NF-κB activation in the cancer cells also lead to the metastatic cascade. Tumor-associated macrophages also produce cytokines that promote angiogenesis and obese adipocytes, and cancer cells express FABP4 at their interfaces that support metastasis by promoting immune invasion

Text mining of the figure suggests these Homo sapiens genes: NLRP3, STAT3, FABP4, IL10
